Joint-specific DNA methylation and transcriptome signatures in rheumatoid arthritis identify distinct pathogenic processes
Joint-specific DNA methylation and transcriptome signatures in rheumatoid arthritis identify distinct pathogenic processes. Rizi Ai, et al. Nat Commun. 2016;7:11849. PMC4906396, F5

The ingenuity pathway analysis ‘role of JAK family kinases in IL-6-type cytokine signalling' pathway is shown along with RA drug targets and anti-rheumatic drugs approved for use, in clinical trials or discontinued. Six RA drug targets were identified that have potential for differential responses between hips and knees, including IL-6, JAK1, JAK2, Tyk2, p38 MAPK and ERK1/2. Among the assigned RA drugs, tocilizumab and tofacitinib (labelled with *) that target IL-6 and JAKs, respectively, are currently approved for use in RA in the United States. The network was generated through the use of QIAGEN's Ingenuity Pathway Analysis (IPA®, QIAGEN Redwood City, www.qiagen.com/ingenuity)

Possible Homo sapiens genes, matched automatically to the figure's text: OSM, JAK2, STAR
